A biochemical reaction

Equation:
Decarbamoylnovobiocin + Carbamoyl phosphate <=> Novobiocin + Orthophosphate

Compounds:
- Orthophosphate (C00009, H3PO4)
- Carbamoyl phosphate (C00169, CH4NO5P)
- Novobiocin (C05080, C31H36N2O11)
- Decarbamoylnovobiocin (C12476, C30H35NO10)

Substrate-product pairs:
- Novobiocin / Decarbamoylnovobiocin (RC00055)

Pathways:
- Novobiocin biosynthesis (map00401)
- Metabolic pathways (map01100)
- Biosynthesis of secondary metabolites (map01110)

This reaction is carbamoyl phosphate:decarbamoylnovobiocin 3''-O-carbamoyltransferase.
KEGG reaction R06772

Enzymes:
- decarbamoylnovobiocin carbamoyltransferase (EC 2.1.3.12)

Orthologs:
- decarbamoylnovobiocin carbamoyltransferase (novN, K12713)

Cross-references:
- RHEA: 36662
